Compound: Poligeenan
KEGG compound C19203
Also called: Carrageenan, degraded

Properties
  Formula: (C12H16O15S2R2)n

Comment
  Same as: D05539

Cross-references
  CAS: 53973-98-1
  PubChem: 124489875
  ChEBI: 82298
